MNXR197356: reaction in the MetaNetX namespace

Reaction: 3-hydroxy-cis,cis-muconate (MNXM114170) = maleylacetate (MNXM1363849)
Mass and charge balanced.
Compounds:
- 3-hydroxy-cis,cis-muconate (MNXM114170; chebi:58139), C6H4O5, charge -2, SMILES O=C([O-])/C=C\C(O)=C/C(=O)[O-]
- maleylacetate (MNXM1363849; chebi:16468), C6H4O5, charge -2, SMILES O=C([O-])/C=C\C(=O)CC(=O)[O-]

The same reaction in each source database:
- KEGG R03892: 2-Maleylacetate <=> 3-Hydroxy-cis,cis-muconate
- MetaCyc RXN-9922: 3-hydroxy-cis,cis-muconate <=> 2-maleylacetate
- Rhea 42432: 3-hydroxy-cis,cis-muconate = maleylacetate
